Organisms with evidence: not recorded in this copy
Source: MetaCyc

Reaction steps:
1. UDP-α-D-xylose + a (1→4)-β-D-xylan => UDP + a (1→4)-β-D-xylan (EC 2.4.2.24)
   enzyme: xylosyltransferase, gene not recorded (protein 1,4-β-D-xylan synthase)
2. UDP-β-L-arabinopyranose + a (1→4)-β-D-xylan => an arabinoxylan + UDP (EC 2.4.2.-)
   enzyme: arabinoxylan arabinosyltransferase, gene not recorded
3. UDP-α-D-glucuronate + a (1→4)-β-D-xylan => a glucuronoxylan + UDP (EC 2.4.1.-)
   enzyme: glucuronoxylan glucuronyltransferase, gene not recorded
   follows step 1

Pathway name: xylan biosynthesis

Identifier: PWY-5800
Pathway class: Secondary Cell Wall
Linked pathways: UDP-α-D-xylose -> UDP-alpha-D-xylose biosynthesis
Expected taxonomic range: Viridiplantae
